Ethanol metabolism production of ROS by CYP2E1
Organism: Homo sapiens. WikiPathways WP4269.
Classified as: ethanol oxidation pathway

Metabolism of Ethanol resulting in production of ROS by CYP2E1. Also includes a list of other CYP2E1 substrates and their metabolite outcomes. This pathway is also available for rat and mouse.

Steps of the pathway:
- Ethanol => Acetaldehyde + ROS (catalysed by CYP2E1 (itself inhibited by siRNA (Diallyl sulfide)))
- CYP2E1 [nucleus] -> CYP2E1
- CYP2E1 -> ROS
- ROS -> Protein kinase C (inhibited by Vitamin C)
- ROS -> (MAP2K2, MAP2K1) (dashed line)
- Protein kinase C -> MAPK8 (inhibited by PKCζ siRNA; PPSI (Staurosporine))
- MAPK8 -> SP1 {P} (inhibited by SP600125)
- SP1 {P} -> SP1 [nucleus]
- (MAP2K2, MAP2K1) -> NFE2L2 (inhibited by U0126; dashed line)
- NFE2L2 -> ARE (MAFF, MAFG, MAFK, NFE2L2)

Also drawn, without a connecting line: Acetaminophen; NAPQI; Enflurane; Isoflurane; Trifluoroacetic acid; Halothane; Fluoride; Sevoflurane; Methoxyflurane; Chlorzoxazone; 6-Hydroxychlorzoxazone

Gene products (10): MAPK8, CYP2E1, SP1, MAP2K2, MAFF, MAFG, Protein kinase C, MAP2K1, MAFK, NFE2L2

Small molecules: Staurosporine, Acetaldehyde, Ethanol, Vitamin C, Diallyl sulfide, U0126, Fluoride, Enflurane, Halothane, Sevoflurane, 6-Hydroxychlorzoxazone, Isoflurane, NAPQI, Methoxyflurane, Acetaminophen, Chlorzoxazone, Trifluoroacetic acid

Diagram labels: Stressors converted by CYP2E1; Substrate; Outcome metabolite; 2-Difluoromethoxy-2,2 -difluoroacetic acid; Nucleus; Promoter
References:
- Jin M et al. (2013) Regulation of cytochrome P450 2e1 expression by ethanol: role of oxidative stress-mediated pkc/jnk/sp1 pathway. Cell Death Dis. PMID 23519123